MNXR175723: ribonucleoside-diphosphate reductase

Reaction: Ox-Thioredoxin (MNXM729080) + Deoxy-Ribonucleoside-Diphosphates (MNXM732588) + H2O (WATER) = Ribonucleoside-Diphosphates (MNXM735706) + Red-Thioredoxin (MNXM741336)
Not balanced or not checked.
Compounds:
- Ox-Thioredoxin (MNXM729080; seedM:cpd27735), C10H13N4O4S2*4, charge 1, SMILES [*][NH2+]C1CSSCC(C([*])=O)NC(=O)C([*])NC(=O)C([*])NC1=O
- Deoxy-Ribonucleoside-Diphosphates (MNXM732588; seedM:cpd26939), C5H9O9P2*, charge -2, SMILES [*][C@H]1C[C@H](O)[C@@H](COP(=O)([O-])OP(=O)([O-])O)O1
- H2O (WATER; mnx:WATER), H2O, charge 0, SMILES [H]O[H]
- Ribonucleoside-Diphosphates (MNXM735706; seedM:cpd28107), C5H9O10P2*, charge -2, SMILES [*][C@@H]1O[C@H](COP(=O)([O-])OP(=O)([O-])O)[C@@H](O)[C@H]1O
- Red-Thioredoxin (MNXM741336; seedM:cpd28060), C10H14N4O4S2*4, charge 0, SMILES [*][NH2+]C(C[S-])C(=O)NC([*])C(=O)NC([*])C(=O)NC(CS)C([*])=O
EC numbers: 1.17.4.1 (ribonucleoside-diphosphate reductase)

The same reaction in each source database:
- ModelSEED rxn20781 (ribonucleoside-diphosphate reductase; 2'-deoxyribonucleoside-diphosphate:oxidized-thioredoxin 2'-oxidoreductase; 2'-deoxyribonucleoside-diphosphate:thioredoxin-disulfide 2'-oxidoreductase; ADP reductase; CDP reductase; RIBONUCLEOSIDE-DIP-REDUCTI-RXN.c; RR; Ribonucleoside-diphosphate reductase; Ribonucleotide reductase; UDP reductase; nucleoside diphosphate reductase; ribonucleoside 5'-diphosphate reductase; ribonucleoside diphosphate reductase; ribonucleotide diphosphate reductase; ribonucleotide reductase): H2O + Deoxy-Ribonucleoside-Diphosphates + Ox-Thioredoxin = Red-Thioredoxin + Ribonucleoside-Diphosphates
- ModelSEED rxn28144 (Ribonucleotide reductase; 2'-deoxyribonucleoside-diphosphate:oxidized-thioredoxin 2'-oxidoreductase; 2'-deoxyribonucleoside-diphosphate:thioredoxin-disulfide 2'-oxidoreductase; ADP reductase; CDP reductase; RIBONUCLEOSIDE-DIP-REDUCTI-RXN.d; RR; Ribonucleoside-diphosphate reductase; UDP reductase; nucleoside diphosphate reductase; ribonucleoside 5'-diphosphate reductase; ribonucleoside diphosphate reductase; ribonucleoside-diphosphate reductase; ribonucleotide diphosphate reductase; ribonucleotide reductase): H2O + Deoxy-Ribonucleoside-Diphosphates + Ox-Thioredoxin = Red-Thioredoxin + Ribonucleoside-Diphosphates
